microRNA: hsa-miR-6728-3p
Species: Mus musculus
Database: miRTarBase
Content: experimentally tested microRNA to target interactions; genes are those of the organism named

Weak evidence from HITS-CLIP聽, PMID 24038734 (1):
- Hmox1 (heme oxygenase 1)
